hygromycin B (cpd39991) in ModelSEED biochemistry

formula C20H40N3O13, charge 3; SMILES C[NH2+][C@H]1C[C@@H]([NH3+])[C@H](O)[C@@H](O[C@@H]2O[C@H](CO)[C@H](O)[C@@H]3O[C@]4(O[C@H]23)O[C@H](C([NH3+])CO)[C@H](O)[C@H](O)[C@H]4O)[C@@H]1O; InChIKey GRRNUXAQVGOGFE-NZSRVPFOSA-Q

Synonyms: (1R,2S,3R,5S,6R)-3-azaniumyl-2,6-dihydroxy-5-(methylazaniumyl)cyclohexyl O-6-azaniumyl-6-deoxy-L-glycero-D-galacto-heptopyranosylidene-(1->2-3)-beta-D-talopyranoside; hygromycin B trication

ChEBI 57971

Consumed in:
- ATP + hygromycin B <=> ADP + H+ + 7''-O-phosphohygromycin B (rxn49542)
- ATP + hygromycin B <=> ADP + H+ + 4-O-phosphohygromycin B (rxn49740)